Gene cluster studied by experiment.
Organism: Bifidobacterium longum
Genome: NC_004307.2, 1500956-1505431
Loci: scrP-BLO537-scrR
Evidence: RNA-Seq
PMID: 16523284

Genes in order:

BL_RS06445, 1-1044 (-): transcription factor, LacI,DBD-SUPERFAMILY + 0036955
BL_RS06450, 1108-2745 (-): gnl|TC-DB|J9W1F3|2.A.1.2.93
BL_RS06455, 2950-4476 (-): CAZyme, GH13_18

Together, these records describe starch degradation locus of Bifidobacterium longum (PUL0032).